NADH to hydrogen peroxide electron transfer (MetaCyc pathway; reactions matched in BKMS-react)

1. vitamin K2 + NADH = reduced vitamin K2 + NAD+
   enzyme:  (EC 1.6.5); NAD(P)H dehydrogenase (quinone) (EC 1.6.5.2) [Homo sapiens NQO1; Mus musculus Nqo1; Escherichia coli K-12 chrR, kefF, kefG, nfsB, wrbA, qorB; Arabidopsis thaliana FQR1, At4g27270, At4g36750, At5g58800, NQR]; NADH:quinone reductase (non-electrogenic) (EC 1.6.5.9) [Saccharomyces cerevisiae S288C NDE1, NDE2, NDI1; Escherichia coli K-12 ndh; Arabidopsis thaliana NDA1, NDA2, NDB1, NDB2, NDB3, NDB4, NDC1]; NADH:ubiquinone reductase (H+-translocating) (EC 7.1.1.2) [Homo sapiens NDUFS1, NDUFS2, NDUFS3, NDUFS7, NDUFS8, NDUFV1, NDUFV2, MT-ND1, MT-ND2, MT-ND3, MT-ND4L, MT-ND4; Mus musculus Ndufs1, Ndufs2, Ndufs3, Ndufs7, Ndufs8, Ndufv1, Ndufv2, Mtnd1, mt-Nd2, mt-Nd3, Mtnd4l, Mtnd4; Arabidopsis thaliana At1g79010, At1g16700, EMB1467, NAD7, NAD9, At5g11770, At5g08530, At4g02580, ND1, ND2, ND3, ND4L; Bacillus subtilis subsp. subtilis str. 168 ahpF]; NADH:ubiquinone reductase (Na+-transporting) (EC 7.2.1.1)
   note: natural substrates
   ids: KEGG R02964; MetaCyc RXN-20991,RXN0-5388,RXN0-7123; BRENDA BS260199_WOP,BS389339
2. menaquinol + hydrogen peroxide = menaquinone + H2O
   enzyme:  (EC 1.11.1)
   note: natural substrates
   ids: MetaCyc RXN-19020
Gene names in square brackets are Swiss-Prot proteins with that EC number.